Catechin
Rattus norvegicus, Comparative Toxicogenomics Database, MeSH D002392

Catechin results in decreased phosphorylation of protein:
- Akt1 (PMID 17302912)
- Gys1 (PMID 29981789)

Catechin results in decreased expression of protein:
- Bdnf (PMID 22886603)
- Nqo1 (PMID 19838946)

Catechin affects the phosphorylation of protein:
- Cckbr, Cdk1 (PMID 15134381)

Catechin results in increased expression of mRNA:
- Plat, Plau (PMID 17478321)

Catechin results in increased phosphorylation of protein:
- Akt1 (PMID 29981789)

Catechin results in decreased susceptibility to protein:
- App (PMID 15134381)

Catechin results in decreased activity of protein:
- Cyp19a1 (PMID 18534843)

Catechin results in increased activity of protein:
- Cyp1a1 (PMID 15895106)

Catechin results in decreased expression of mRNA:
- Gstm2 (PMID 19838946)

Catechin results in increased secretion of protein:
- Ins1 (PMID 30445784)

Catechin results in decreased activity of protein modified form:
- Txnrd1 (PMID 16618767)

Interactions in context:
- Catechin inhibits the reaction [Dietary Fats results in increased expression of ACACB mRNA] (PMID 23365609)
- Catechin inhibits the reaction [Rotenone results in decreased activity of ACHE protein] (PMID 35337893)
- Catechin inhibits the reaction [3,4-Dihydroxyphenylacetic Acid analog binds to ACTB protein] (PMID 19743802)
- Catechin inhibits the reaction [Dietary Fats results in decreased expression of ADIPOQ protein] (PMID 23365609)
- Catechin inhibits the reaction [Dietary Fats results in increased expression of AGPAT3 mRNA] (PMID 23365609)
- [Catechin co-treated with Glucose] results in increased phosphorylation of AKT1 protein (PMID 29981789)
- Catechin inhibits the reaction [Peroxynitrous Acid results in increased phosphorylation of AKT1 protein] (PMID 17302912)
- Resveratrol promotes the reaction [Catechin results in decreased susceptibility to APP protein] (PMID 15134381)
- Catechin inhibits the reaction [Rotenone results in decreased activity of ATP1A1 protein] (PMID 35337893)
- Catechin analog inhibits the reaction [Benzo(a)pyrene results in increased expression of BAX mRNA] (PMID 34027802)
- Catechin inhibits the reaction [Doxorubicin results in increased expression of BAX mRNA] (PMID 18611398)
- Catechin inhibits the reaction [Doxorubicin results in increased expression of BAX protein] (PMID 18611398)
- Catechin analog inhibits the reaction [Benzo(a)pyrene results in decreased expression of BCL2 mRNA] (PMID 34027802)
- Catechin inhibits the reaction [Doxorubicin results in decreased expression of BCL2 mRNA] (PMID 18611398)
- Catechin inhibits the reaction [Doxorubicin results in decreased expression of BCL2 protein] (PMID 18611398)
- Catechin analog inhibits the reaction [Benzo(a)pyrene results in increased expression of CASP3 mRNA] (PMID 34027802)
- Catechin analog inhibits the reaction [Benzo(a)pyrene results in increased expression of CASP3 protein] (PMID 34027802)
- Catechin analog inhibits the reaction [Benzo(a)pyrene results in decreased expression of CAT protein] (PMID 34027802)
- Catechin inhibits the reaction [Doxorubicin results in decreased activity of CAT protein] (PMID 34427160)
- Catechin inhibits the reaction [Rotenone results in decreased activity of CAT protein] (PMID 35337893)
- Catechin inhibits the reaction [EDN1 protein results in decreased susceptibility to Acetylcholine] (PMID 20977430)
- Catechin inhibits the reaction [EDN1 protein results in increased abundance of Superoxides] (PMID 20977430)
- Catechin inhibits the reaction [EDN1 protein results in increased expression of NCF1 protein] (PMID 20977430)
- Catechin inhibits the reaction [EDN1 protein results in increased phosphorylation of MAPK1 protein] (PMID 20977430)
- Catechin inhibits the reaction [EDN1 protein results in increased phosphorylation of MAPK3 protein] (PMID 20977430)
- Catechin inhibits the reaction [Dietary Fats results in increased expression of FASN mRNA] (PMID 23365609)
- Catechin inhibits the reaction [Dietary Fats results in increased expression of GPAM mRNA] (PMID 23365609)
- Catechin inhibits the reaction [Rotenone results in decreased activity of GPX1 protein] (PMID 35337893)
- Catechin inhibits the reaction [Isoproterenol results in decreased activity of GSR protein] (PMID 23261676)
- Catechin inhibits the reaction [Glucose results in increased phosphorylation of GYS1 protein] (PMID 29981789)
- Catechin inhibits the reaction [Rotenone results in increased expression of IKBKB mRNA] (PMID 35337893)
- Catechin inhibits the reaction [Rotenone results in increased expression of IL1B mRNA] (PMID 35337893)
- Catechin inhibits the reaction [Dietary Fats results in increased expression of INS1 protein] (PMID 23365609)
- Catechin inhibits the reaction [Glucose results in decreased expression of and results in decreased phosphorylation of INSR protein] (PMID 29981789)
- Catechin results in increased expression of and results in increased phosphorylation of INSR protein (PMID 29981789)
- Catechin inhibits the reaction [Rotenone results in increased activity of LDHA protein] (PMID 35337893)
- Catechin inhibits the reaction [Dietary Fats results in increased expression of LEP protein] (PMID 23365609)
- Catechin inhibits the reaction [Dietary Fats results in decreased expression of LIPE mRNA] (PMID 23365609)
- Catechin inhibits the reaction [Dietary Fats results in increased expression of LPL mRNA] (PMID 23365609)
- Catechin inhibits the reaction [Rotenone results in increased activity of MAOA protein] (PMID 35337893)
- Catechin inhibits the reaction [Rotenone results in increased expression of NFKB1 mRNA] (PMID 35337893)
- Catechin inhibits the reaction [Dietary Fats results in decreased expression of PNPLA2 mRNA] (PMID 23365609)
- Catechin inhibits the reaction [Dietary Fats results in decreased expression of PPARA mRNA] (PMID 23365609)
- Catechin inhibits the reaction [Dietary Fats results in increased expression of PPARG mRNA] (PMID 23365609)
- Catechin inhibits the reaction [Dietary Fats results in increased expression of SCD1 mRNA] (PMID 23365609)
- Catechin inhibits the reaction [Rotenone results in decreased activity of SOD1 protein] (PMID 35337893)
- Catechin inhibits the reaction [Dietary Fats results in increased expression of SREBF1 mRNA] (PMID 23365609)
- Catechin inhibits the reaction [Rotenone results in decreased activity of TH protein] (PMID 35337893)
- Catechin inhibits the reaction [Dietary Fats results in increased expression of TNF mRNA] (PMID 23365609)
- Catechin inhibits the reaction [Dietary Fats results in increased expression of TNF protein] (PMID 23365609)
- Catechin inhibits the reaction [Rotenone results in increased expression of TNF mRNA] (PMID 35337893)
- Catechin inhibits the reaction [Rotenone results in increased expression of TP53 mRNA] (PMID 35337893)
- Catechin inhibits the reaction [Dietary Fats results in decreased expression of UCP2 mRNA] (PMID 23365609)
- Catechin inhibits the reaction [Dietary Fats results in decreased expression of UCP3 mRNA] (PMID 23365609)

Effects on cell and tissue processes:
- Catechin inhibits the reaction [Isoproterenol affects 2-oxoglutarate metabolic process], in Heart, Mitochondria (PMID 23261676)
- Catechin inhibits the reaction [Doxorubicin results in increased apoptotic chromosome condensation], in Heart (PMID 34427160)
- Catechin inhibits the reaction [Peroxynitrous Acid inhibits the reaction [Etoposide results in increased apoptotic process]], in Cerebral Cortex, Neurons, Cells, Cultured (PMID 17302912)
- Catechin inhibits the reaction [Isoproterenol affects calcium ion homeostasis], in Heart, Mitochondria (PMID 23261676)
- Catechin inhibits the reaction [Dietary Fats results in increased cholesterol biosynthetic process], in Liver (PMID 23365609)
- Catechin inhibits the reaction [Doxorubicin results in increased collagen fibril organization], in Myocytes, Cardiac (PMID 34427160)
- Catechin inhibits the reaction [Doxorubicin results in increased creatine kinase activity], in Serum (PMID 34427160)
- Catechin analog inhibits the reaction [[Benzo(a)pyrene results in increased detection of oxidative stress] which results in increased abundance of Malondialdehyde], in Serum (PMID 34027802)
- Catechin inhibits the reaction [[Doxorubicin results in increased detection of oxidative stress] which results in increased abundance of Hydrogen Peroxide], in Heart (PMID 34427160)
- Catechin inhibits the reaction [[Doxorubicin results in increased detection of oxidative stress] which results in increased abundance of Malondialdehyde], in Heart (PMID 34427160)
- Catechin inhibits the reaction [[Doxorubicin results in increased detection of oxidative stress] which results in increased abundance of Nitrogen Oxides], in Heart (PMID 34427160)
- Catechin analog affects the reaction [Benzo(a)pyrene results in increased DNA catabolic process, endonucleolytic], in Lung (PMID 34027802)
- Catechin inhibits the reaction [Reserpine results in decreased dopamine biosynthetic process], in Neostriatum (PMID 23206800)
- Catechin affects dopamine metabolic process, in Corpus Striatum (PMID 35337893)
- Catechin inhibits the reaction [Dietary Fats results in increased fatty acid biosynthetic process], in Liver (PMID 23365609)
- 2-(4-morpholinyl)-8-phenyl-4H-1-benzopyran-4-one inhibits the reaction [Catechin inhibits the reaction [Glucose results in increased gluconeogenesis]], in Kidney Tubules, Proximal, Cell Line (PMID 29981789)
- Catechin inhibits the reaction [Glucose results in increased gluconeogenesis], in Kidney Tubules, Proximal, Cell Line (PMID 29981789)
- Catechin results in decreased gluconeogenesis, in Kidney Tubules, Proximal, Cell Line (PMID 29981789)
- dorsomorphin inhibits the reaction [Catechin inhibits the reaction [Glucose results in increased gluconeogenesis]], in Kidney Tubules, Proximal, Cell Line (PMID 29981789)
- Catechin inhibits the reaction [Rotenone results in decreased glutamate catabolic process], in Corpus Striatum (PMID 35337893)
- Catechin inhibits the reaction [[Doxorubicin affects glutathione metabolic process] which results in decreased abundance of Glutathione], in Heart (PMID 34427160)
- Catechin inhibits the reaction [Isoproterenol affects glutathione metabolic process], in Heart, Mitochondria (PMID 23261676)
- Catechin inhibits the reaction [Doxorubicin results in decreased glutathione peroxidase activity], in Heart (PMID 34427160)
- Catechin inhibits the reaction [Isoproterenol affects isocitrate metabolic process], in Heart, Mitochondria (PMID 23261676)
- Catechin inhibits the reaction [Doxorubicin results in increased lactate dehydrogenase activity], in Serum (PMID 34427160)
- Catechin analog inhibits the reaction [Benzo(a)pyrene results in increased leukocyte migration involved in inflammatory response], in Lung (PMID 34027802)
- Catechin inhibits the reaction [Isoproterenol results in increased lipid oxidation], in Heart, Mitochondria (PMID 23261676)
- Catechin inhibits the reaction [[NADP co-treated with adenosine diphosphate-ferric chelate] results in increased lipid oxidation], in Microsomes, Liver (PMID 12738181)
- Catechin inhibits the reaction [[[NADP co-treated with adenosine diphosphate-ferric chelate] results in increased lipid oxidation] which results in increased abundance of Thiobarbituric Acid Reactive Substances], in Microsomes, Liver (PMID 12738181)
- Catechin inhibits the reaction [Isoproterenol affects malate metabolic process], in Heart, Mitochondria (PMID 23261676)
- Catechin inhibits the reaction [Cefotiam results in increased membrane lipid catabolic process], in Kidney Cortex (PMID 17581687)
- Catechin inhibits the reaction [Cephaloridine results in increased membrane lipid catabolic process], in Kidney Cortex (PMID 17581687)
- Catechin inhibits the reaction [Cephalothin results in increased membrane lipid catabolic process], in Kidney Cortex (PMID 17581687)
- Catechin inhibits the reaction [Rotenone results in increased membrane lipid catabolic process], in Corpus Striatum (PMID 35337893)
- Catechin inhibits the reaction [Kainic Acid results in increased neuron death], in CA3 Region, Hippocampal (PMID 23206800)
- Catechin inhibits the reaction [Rotenone results in decreased oxidative phosphorylation], in Corpus Striatum (PMID 35337893)
- Catechin analog results in increased positive regulation of cell death, in Neuroglia, Cell Line, Tumor (PMID 23628706)
- Catechin analog results in decreased positive regulation of cell population proliferation, in Neuroglia, Cell Line, Tumor (PMID 23628706)
- Catechin inhibits the reaction [Peroxynitrous Acid results in increased protein modification process], in Cerebral Cortex, Neurons, Cells, Cultured (PMID 17302912)
- Catechin affects the reaction [Arsenic Trioxide affects regulation of action potential], in Heart Ventricles, Myocytes, Cardiac, Cells, Cultured (PMID 28768059)
- Catechin affects regulation of brain-derived neurotrophic factor receptor signaling pathway, in Neurons, Cells, Cultured (PMID 22886603)
- Catechin inhibits the reaction [Isoproterenol affects succinate metabolic process], in Heart, Mitochondria (PMID 23261676)
- Catechin inhibits the reaction [Doxorubicin results in decreased superoxide dismutase activity], in Heart (PMID 34427160)
